Pathway figure: Oncogenic ras-induced senescence is mediated by sequential activation of the Raf- MAPK/extracellular signal-regulated kinase kinase (MEK)-extracellular signal-regulated kinases (ERK) and mitogen-activated protein kinase kinase (MKK)3/6-p38 pathways
Paper: Emerging roles of the p38 MAPK and PI3K/AKT/mTOR pathways in oncogene-induced senescence. Yingxi Xu, et al. Trends Biochem Sci. ;39(6):268-276. PMC4358807, F1

Caption: Oncogenic ras-induced senescence is mediated by sequential activation of the Raf- MAPK/extracellular signal-regulated kinase kinase (MEK)-extracellular signal-regulated kinases (ERK) and mitogen-activated protein kinase kinase (MKK)3/6-p38 pathways. Oncogenic ras initially activates the Raf-MEK-ERK pathway. The persistent activation of the Raf-MEK-ERK pathway leads to accumulation of ROS and DNA damage, which activate the stress-induced MKK3/6-p38 pathway. Unique among the p38 isoforms, the expression level of p38δ is stimulated by the AP-1 and Ets transcription factors, which are activated by the Raf-MEK-ERK pathway in response to oncogenic ras. Three p38 isoforms, p38α, p38γ and p38δ, mediate OIS through differential mechanisms. p38α induces the transcription of p16INK4A by directly phosphorylating and activating the HBP1 transcription factor, and activates a downstream substrate kinase PRAK, which in turn activates p53 by phosphorylating p53 at Ser37. p38γ stimulates the activity of p53 by directly phosphorylating p53 at Ser33. Once activated, p53 induces the expression of its transcriptional target p21WAF1, which, together with p16INK4A, triggers senescence. p38δ mediates OIS through a p53- and p16INK4A-indepdent mechanism, possibly by regulating the activity of two DNA damage checkpoint kinases CHK1 and CHK2 and participating in ras-induced DNA damage responses.
